CMKLR1 deficiency maintains ovarian steroid production in mice treated chronically with dihydrotestosterone
CMKLR1 deficiency maintains ovarian steroid production in mice treated chronically with dihydrotestosterone. Mi Tang, et al. Sci Rep. 2016;6:21328. PMC4759558, Figure 12

The process of progesterone production requires the following enzymes: cholesterol side-chain cleavage cytochrome P450 (CYP11A1, P450scc), 3-βhydroxysteroid dehydrogenase (3βHSD), and steroidogenic acute regulatory protein (STAR). Thecal cells from rodents produce progesterone/testosterone as precursors for estradiol production in neighboring granulosa cells. Expression levels of genes encoding steroidogenic enzymes are regulated by many different factors within the antral follicle, including hCG, the stimulatory factors are shown in Green arrow. DHT treatment inhibits hCG induction through BMP4 pathway in red T shapes, while Chemerin stimulates the effect of DHT through its receptor, CMKLR1. hCG, Human chorionic gonadotropin. DHT, dihydrotestosterone. BMP-4, bone morphogenetic protein 4.

Text mining of the figure suggests these Homo sapiens genes: CMKLR1, STAR, BMP4
